Reaction: 4alpha-Methylzymosterol-4-carboxylate + NADP+ <=> 3-Keto-4-methylzymosterol + NADPH + H+ + CO2
KEGG reaction R07494

## Equation
4alpha-Methylzymosterol-4-carboxylate + NADP+ <=> 3-Keto-4-methylzymosterol + NADPH + H+ + CO2

## Compounds
  NADPH (C00005, C21H30N7O17P3)
  NADP+ (C00006, C21H29N7O17P3)
  CO2 (C00011, CO2)
  H+ (C00080, H)
  4alpha-Methylzymosterol-4-carboxylate (C15808, C29H46O3)
  3-Keto-4-methylzymosterol (C15816, C28H44O)

## Substrate-product pairs
  NADPH / NADP+ (RC00001)
  4alpha-Methylzymosterol-4-carboxylate / 3-Keto-4-methylzymosterol (RC01163)

## Pathways
  Steroid biosynthesis (map00100)
  Metabolic pathways (map01100)
  Biosynthesis of secondary metabolites (map01110)

## Modules
  Cholesterol biosynthesis, FPP => cholesterol (M00101)
  Ergocalciferol biosynthesis, FPP => ergosterol/ergocalciferol (M00102)

## Enzymes
  3beta-hydroxysteroid-4alpha-carboxylate 3-dehydrogenase (decarboxylating) (EC 1.1.1.170)

## Orthologs
  sterol-4alpha-carboxylate 3-dehydrogenase (decarboxylating) (NSDHL, ERG26, K07748): human NSDHL; budding yeast ERG26

## Cross-references
  RHEA: 33450
